# CERT1
Type: protein
Organism: Homo sapiens
Identifier: Q9Y5P4
Protein name: Ceramide transfer protein

Curated causal relations that act on it:
1. PPM1L (Protein phosphatase 1L) up-regulates the activity of CERT1 by dephosphorylation.
  Evidence (PMID 18165232; Homo sapiens): The expression of PP2Cepsilon also enhanced the association between CERT and VAPA. These results suggest that CERT is a physiological substrate of PP2Cepsilon and that dephosphorylation of CERT by PP2Cepsilon may play an important role in the regulation of ceramide trafficking from the ER to the Golgi apparatus.
2. CSNK1G2 (Casein kinase I isoform gamma-2) down-regulates CERT1 by phosphorylation at Ser132 (SSLRRHGsMVSLVSG).
  Evidence (PMID 19005213; Homo sapiens, HeLa cell, ovary): These results indicate that ckigamma2 hyperphosphorylates the serine-repeat motif of cert, thereby inactivating cert and down-regulating the synthesis of sphingomyelin.
3. PRKD1 (Serine/threonine-protein kinase D1) down-regulates CERT1 by phosphorylation at Ser132 (SSLRRHGsMVSLVSG).
  Evidence (PMID 17591919; Homo sapiens): In this study, we identify cert as a novel in vivo pkd substrate. Phosphorylation on serine 132 by pkd decreases the affinity of cert toward its lipid target phosphatidylinositol 4-phosphate at golgi membranes and reduces ceramide transfer activity